MNXR121842: RXN-6382.c

Reaction: NAD(P) + 3-aminopropanal + H2O = beta-alanine + NAD(P)H
Not balanced or not checked.
Compounds:
- NAD(P) (MNXM137; metacycM:NAD-P-OR-NOP), C21H25N7O14P2*, charge -1, SMILES [*]O[C@@H]1[C@H](O)[C@@H](COP(=O)([O-])OP(=O)([O-])OC[C@H]2O[C@@H]([N+]3=CC=CC(C(N)=O)=C3)[C@H](O)[C@@H]2O)O[C@H]1N1C=NC2=C(N)N=CN=C21
- 3-aminopropanal (MNXM736082; chebi:58374), C3H8NO, charge 1, SMILES [NH3+]CCC=O
- H2O (WATER; mnx:WATER), H2O, charge 0, SMILES [H]O[H]
- beta-alanine (MNXM144; chebi:57966), C3H7NO2, charge 0, SMILES [NH3+]CCC(=O)[O-]
- NAD(P)H (MNXM162231; metacycM:NADH-P-OR-NOP), C21H26N7O14P2*, charge -2, SMILES [*]O[C@@H]1[C@H](O)[C@@H](COP(=O)([O-])OP(=O)([O-])OC[C@H]2O[C@@H](N3C=CCC(C(N)=O)=C3)[C@H](O)[C@@H]2O)O[C@H]1N1C=NC2=C1N=CN=C2N
EC numbers: 1.2.1.3 (aldehyde dehydrogenase (NAD(+))); 1.2.1.8 (betaine-aldehyde dehydrogenase)

The same reaction in each source database:
- MetaCyc RXN-6382: 3-aminopropanal + NAD(P)+ + H2O => beta-alanine + NAD(P)H + 2 H+
- ModelSEED rxn24151 (RXN-6382.c): H2O + 3-Aminopropanal + NAD-P-OR-NOP = 2 H+ + beta-Alanine + NADH-P-OR-NOP
- ModelSEED rxn28320 (RXN-6382.m): H2O + 3-Aminopropanal + NAD-P-OR-NOP = 2 H+ + beta-Alanine + NADH-P-OR-NOP
